# Carcinoma, Neuroendocrine
Organism: Homo sapiens
Source: DisGeNet, disease

Members (12):
1. CDKN1B, FH, MAX, MEN1, RET, SDHA, SDHAF2, SDHB, SDHC, SDHD, TMEM127, VHL